# Tilisolol (INN)
KEGG drug D08598

Properties:
Formula: C17H24N2O3
Exact mass: 304.1787
Mol weight: 304.38

Efficacy:
Anti-anginal, Antihypertensive, beta-Adrenergic receptor antagonist

Targets:
ADRB

Pathways of the targets:
Calcium signaling pathway (hsa04020)
Neuroactive ligand-receptor interaction (hsa04080)
Adrenergic signaling in cardiomyocytes (hsa04261)

Interactions:
Drug interaction

Class:
Cardiovascular agent
DG01466  Adrenergic receptor antagonist
DG01464  beta-Adrenergic receptor antagonist (Beta blocker)

Classification:
Drug groups > Cardiovascular agent > DG01466  Adrenergic receptor antagonist > DG01464  beta-Adrenergic receptor antagonist (Beta blocker) > DG01322  Tilisolol
Target-based classification of drugs > G Protein-coupled receptors > Rhodopsin family > Adrenaline > ADRB

Comment:
Chemical structure group: DG01322

Cross-references:
CAS: 85136-71-6
PubChem: 96025282
LigandBox: D08598
J-GLOBAL: J372.135C
